Nucleoside and Nucleotide Biosynthesis (MetaCyc pathway class)

ModelSEED biochemistry holds 128 reactions in this class.

Narrower classes: 2'-Deoxyribonucleotide Biosynthesis; 5-Aminoimidazole Ribonucleotide Biosynthesis; Adenine and Adenosine Salvage; Adenosine Deoxyribonucleotide De Novo Biosynthesis; Guanine and Guanosine Salvage; Guanosine Deoxyribonucleotide De Novo Biosynthesis; Inosine-5'-phosphate Biosynthesis; Purine Deoxyribonucleotide De Novo Biosynthesis; Purine Nucleotide Biosynthesis; Purine Nucleotide De Novo Biosynthesis; Purine Nucleotide Salvage; Purine Riboucleotide De Novo Biosynthesis; Pyrimidine Deoxyribonucleotide De Novo Biosynthesis; Pyrimidine Nucleotide Biosynthesis; Pyrimidine Nucleotide De Novo Biosynthesis; Pyrimidine Nucleotide Salvage; Pyrimidine Ribonucleotide De Novo Biosynthesis; UMP Biosynthesis

Pathways whose reactions all fall in this class (55):
- 5-aminoimidazole ribonucleotide biosynthesis I (6 reactions)
- 5-aminoimidazole ribonucleotide biosynthesis II (5 reactions)
- adenine and adenosine salvage I (2 reactions)
- adenine and adenosine salvage II (4 reactions)
- adenine and adenosine salvage III (4 reactions)
- adenine and adenosine salvage V (3 reactions)
- adenine and adenosine salvage VI (1 reactions)
- adenine salvage (3 reactions)
- adenosine 5'-phosphoramidate biosynthesis (1 reactions)
- adenosine deoxyribonucleotides de novo biosynthesis (3 reactions)
- adenosine deoxyribonucleotides de novo biosynthesis II (6 reactions)
- adenosine ribonucleotides de novo biosynthesis (3 reactions)
- CMP phosphorylation (2 reactions)
- guanine and guanosine salvage (2 reactions)
- guanine and guanosine salvage II (4 reactions)
- guanine and guanosine salvage III (1 reactions)
- guanosine deoxyribonucleotides de novo biosynthesis I (2 reactions)
- guanosine deoxyribonucleotides de novo biosynthesis II (5 reactions)
- guanosine ribonucleotides de novo biosynthesis (4 reactions)
- inosine-5'-phosphate biosynthesis I (7 reactions)
- inosine-5'-phosphate biosynthesis II (6 reactions)
- inosine-5'-phosphate biosynthesis III (6 reactions)
- purine deoxyribonucleosides salvage (8 reactions)
- pyrimidine deoxyribonucleosides salvage (16 reactions)
- pyrimidine deoxyribonucleotide phosphorylation (4 reactions)
- pyrimidine deoxyribonucleotides biosynthesis from CTP (9 reactions)
- pyrimidine deoxyribonucleotides de novo biosynthesis I (10 reactions)
- pyrimidine deoxyribonucleotides de novo biosynthesis II (10 reactions)
- pyrimidine deoxyribonucleotides de novo biosynthesis III (10 reactions)
- pyrimidine deoxyribonucleotides de novo biosynthesis IV (8 reactions)
- pyrimidine nucleobases salvage I (1 reactions)
- pyrimidine nucleobases salvage II (2 reactions)
- pyrimidine ribonucleosides salvage I (3 reactions)
- pyrimidine ribonucleosides salvage II (4 reactions)
- pyrimidine ribonucleosides salvage III (4 reactions)
- superpathway of 5-aminoimidazole ribonucleotide biosynthesis (7 reactions)
- superpathway of adenosine nucleotides de novo biosynthesis I (6 reactions)
- superpathway of adenosine nucleotides de novo biosynthesis II (9 reactions)
- superpathway of guanine and guanosine salvage (3 reactions)
- superpathway of guanosine nucleotides de novo biosynthesis I (6 reactions)
- superpathway of guanosine nucleotides de novo biosynthesis II (9 reactions)
- superpathway of purine nucleotide salvage (18 reactions)
- superpathway of purine nucleotides de novo biosynthesis I (24 reactions)
- superpathway of purine nucleotides de novo biosynthesis II (30 reactions)
- superpathway of pyrimidine deoxyribonucleoside salvage (20 reactions)
- superpathway of pyrimidine deoxyribonucleotides de novo biosynthesis (25 reactions)
- superpathway of pyrimidine deoxyribonucleotides de novo biosynthesis (E. coli) (18 reactions)
- superpathway of pyrimidine nucleobases salvage (4 reactions)
- superpathway of pyrimidine ribonucleosides salvage (12 reactions)
- superpathway of pyrimidine ribonucleotides de novo biosynthesis (15 reactions)
- UMP biosynthesis I (12 reactions)
- UMP biosynthesis II (8 reactions)
- UMP biosynthesis III (7 reactions)
- UTP and CTP de novo biosynthesis (3 reactions)
- xanthine and xanthosine salvage (2 reactions)